pathway: Ether lipid metabolism

ModelSEED model template for mycobacteria. Each reaction is followed by the functional roles that bring it into a model.

1-Alkenylglycerophosphocholine + Acyl-CoA <=> CoA + Plasmenylcholine (rxn06313; conditional)
ATP + 1-Alkyl-sn-glycerol <=> ADP + H+ + 1-Alkyl-sn-glycero-3-phosphate (rxn06601; conditional)
  requires: alkylglycerol kinase (EC 2.7.1.93)
Acetyl-CoA + 1-Alkyl-sn-glycero-3-phosphate <=> CoA + 2-Acetyl-1-alkyl-sn-glycero-3-phosphate (rxn06386; conditional)
H2O + 2-Acetyl-1-alkyl-sn-glycero-3-phosphate <=> Phosphate + 1-Alkyl-2-acetyl-sn-glycerol (rxn06385; conditional)
CDPcholine + 1-Alkyl-2-acetyl-sn-glycerol <=> CMP + H+ + 2-Acetyl-1-alkyl-sn-glycero-3-phosphocholine (rxn06652; conditional)
H2O + 2-Acetyl-1-alkyl-sn-glycero-3-phosphocholine <=> Acetate + H+ + 1-Alkyl-sn-glycero-3-phosphocholine (rxn03077; conditional)
Acetyl-CoA + 1-Alkyl-sn-glycero-3-phosphocholine <=> CoA + 2-Acetyl-1-alkyl-sn-glycero-3-phosphocholine (rxn02462; conditional)
  requires: 1-alkylglycerophosphocholine O-acetyltransferase (EC 2.3.1.67)
CDPcholine + 1-Alkenyl-2-acylglycerol <=> CMP + H+ + Plasmenylcholine (rxn06314; conditional)
1-Alkyl-sn-glycero-3-phosphocholine + Acyl-CoA <=> CoA + 1-Radyl-2-acyl-sn-glycero-3-phosphocholine (rxn06379; conditional)
H2O + 1-Radyl-2-acyl-sn-glycero-3-phosphocholine <=> Carboxylic acid + 1-Alkyl-sn-glycero-3-phosphocholine (rxn07264; conditional)
H2O + 2-Acyl-1-alkyl-sn-glycero-3-phosphate <=> Phosphate + 1-Alkyl-2-acylglycerol (rxn06610; conditional)
CDPethanolamine + 1-Alkyl-2-acylglycerol <=> CMP + H+ + 1-Alkyl-2-acylglycerophosphoethanolamine (rxn07100; conditional)
NADP + 1-Alkyl-sn-glycero-3-phosphate <=> NADPH + H+ + O-Alkylglycerone phosphate (rxn06663; conditional)
  requires: acylglycerone-phosphate reductase (EC 1.1.1.101)
Acyl-CoA + 1-Alkyl-sn-glycero-3-phosphate <=> CoA + 2-Acyl-1-alkyl-sn-glycero-3-phosphate (rxn06664; conditional)
Acyl-CoA + 1-Alkyl-2-acetyl-sn-glycerol <=> CoA + 1-O-Alkyl-2-acetyl-3-acyl-sn-glycerol (rxn06666; conditional)
1-Alkenylglycerophosphoethanolamine + Acyl-CoA <=> CoA + Plasmenylethanolamine (rxn06686; conditional)
H2O + Plasmenylethanolamine <=> Carboxylic acid + 1-Alkenylglycerophosphoethanolamine (rxn07256; conditional)
H2O + 1-Alkenylglycerophosphoethanolamine <=> H+ + Phosphoethanolamine + 1-(1-Alkenyl)-sn-glycerol (rxn07257; conditional)
H2O + Plasmenylethanolamine <=> H+ + Phosphoethanolamine + 1-Alkenyl-2-acylglycerol (rxn07258; conditional)
  requires: phospholipase C (EC 3.1.4.3)
Acyl-CoA + 1-(1-Alkenyl)-sn-glycero-3-phosphate <=> CoA + 2-Acyl-1-(1-alkenyl)-sn-glycero-3-phosphate (rxn07259; conditional)
H2O + 2-Acyl-1-(1-alkenyl)-sn-glycero-3-phosphate <=> Phosphate + 1-Alkenyl-2-acylglycerol (rxn07260; conditional)
CMP + H+ + Plasmenylethanolamine <=> CDPethanolamine + 1-Alkenyl-2-acylglycerol (rxn07261; conditional)
H2O + Plasmenylethanolamine <=> H+ + Aminoethanol + 2-Acyl-1-(1-alkenyl)-sn-glycero-3-phosphate (rxn07262; conditional)
Choline + Plasmenylethanolamine <=> Aminoethanol + Plasmenylcholine (rxn07263; conditional)
H2O + 1-Alkenylglycerophosphoethanolamine <=> H+ + Aminoethanol + 1-(1-Alkenyl)-sn-glycero-3-phosphate (rxn07265; conditional)
CDPcholine + 1-Alkyl-2-acylglycerol <=> CMP + H+ + 1-Radyl-2-acyl-sn-glycero-3-phosphocholine (rxn07266; conditional)